superoxide radicals degradation

Organisms with evidence: Vitis vinifera, Manihot esculenta, Arabidopsis thaliana
Source: PlantCyc 17.0

Identifier: DETOX1-PWY
Pathway class: Reactive Oxygen Species Degradation
Linked pathways: hydrogen peroxide -> photorespiration I
References: PMID 21929631, 15763666, 10628864, 11997379, 8819328, 9765550, 9214587, 1731963, 2263641, 16126858, 12232134, 8668130, 7953568

Summary:
General background: All organisms living in an aerobic environment are exposed to reactive oxygen species (ROS) that are formed through metabolic processes and various environmental stresses such as drought, air pollutants, UV light and high light intensities, chilling temperatures and external chemicals [PMID 11997379]. ROS such as superoxide- and hydroxyl radicals as well as hydrogen peroxide can cause significant damage to cell organelles accommodating vital metabolic processes such as photosynthesis and respiration. Plants have developed a defense system to face oxidative stress and scavenge oxidative radicals in form of enzymes that can detoxify ROS, such as superoxide dismutase (SOD) and catalase (CAT) (this pathway). Active oxygen species are produced during the beta-oxidation of fatty acids or as a result of photorespiration [PMID 8819328]. Arabidopsis thaliana, a member of the mustard family (oilseed plants) stores energy reserves preliminary as lipids that undergo β-oxidation during germination. As a result of that metabolic process H2O2 is produced which is detoxified by catalase. Superoxide radicals are by-products of any electron chain operating in plant cells which are disposed by superoxide dismutase. As a result ROS can be found in any compartment of the cell and plants have developed small gene families encoding for SOD and CAT that are operating in the various cell compartments [PMID 9765550] [PMID 9214587]. About the pathway: SOD's represent the first line of defense against ROS converting superoxide radicals to hydrogen peroxide and water. SOD's are differentiated with regard to their metal cofactor. There are iron-dependent, manganese-dependent and copper/zinc-dependent SOD's found in plants which differ not only by their metal cofactor but also by their subcellular location. FeSOD's are located in chloroplasts and are regarded as the most ancient SOD group. MnSOD's are found in the mitochondrion and the peroxisome and are structurally very similar to FeSOD's. The last group, the Cu-ZnSOD's operates in chloroplasts, the cytosol and even extracellular space. They are structurally very different from the other two SOD groups because of the different electrical properties of copper in comparison to iron or manganese that caused a major structural change of the protein [PMID 11997379]. To date seven SOD's have been identified Arabidopsis, three of them iron-dependent, three having copper as metal cofactor and one manganese-dependent SOD [PMID 1731963] [PMID 2263641] [PMID 9765550]. It has been demonstrated that a copper-chaperone (AtCCS, At1g12520) is crucial for the activation of all three Cu/Zn-dependent SOD's in Arabdiopsis. The SOD holoenzyme usually constitutes either a homodimer or a homotetramer. However, the exact composition of the SOD's in Arabidopsis is currently not known and remains to be verified (here displayed as polypeptides). Catalase is second in the defense line against active oxygen converting hydrogen peroxide into water and oxygen. Three genes encoding subunits of catalase and at least 6 catalase isoenzymes have been identified in Arabidopsis so far [PMID 12232134] [PMID 9214587] [PMID 8819328] [PMID 8668130]. Besides their implication in detoxifying ROS, catalase is thought to play a role in the signal transduction pathway in plants leading to the development of SAR (systemic aquired resistance) [PMID 7953568]. The functional protein of catalase is a tetramer but the question whether it exists as homo- or heterotetramer of the corresponding subunits remains to be investigated.

Reactions in order:
1. 2 superoxide + 2 H+ => hydrogen peroxide + dioxygen (EC 1.15.1.1; SUPEROX-DISMUT-RXN)
   enzyme: superoxide dismutase (Fe) [Arabidopsis thaliana], encoded by FSD3 (AT5G23310); evidence: PMID 9765550. Note: The cDNA encoding the iron-dependent superoxide dismutase (SOD) FSD3 has been isolated from Arabidopsis thaliana. FSD3 belongs to a small gene family in Arabidopsis with at least three iron-dependent SOD's. The FSD3 gene was the SOD that was lowest expressed in rosette leaves under standard 16-h-photoperiod growth conditions.
   enzyme: superoxide dismutase (Fe) [Arabidopsis thaliana], encoded by FSD2 (AT5G51100); evidence: PMID 9765550. Note: The cDNA encoding the iron-dependent superoxide dismutase (SOD) FSD2 has been isolated from Arabidopsis thaliana. FSD2 belongs to a small gene family in Arabidopsis with at least three iron-dependent SOD's. The FSD2 gene was expressed in rosette leaves of Arabidopsis and has been discussed to contribute to the adaptation of transient, photoproduced reactive oxygen species (ROS) fluctuations.
   enzyme: superoxide dismutase (Cu-Zn) [Arabidopsis thaliana], encoded by CSD2 (AT2G28190); evidence: PMID 16126858, 9765550, 10550898. Note: The cDNA encoding the copper/zinc -dependent superoxide dismutase (SOD) CSD2 has been isolated from Arabidopsis thaliana. CSD2 belongs to a small gene family in Arabidopsis with at least three copper/zinc-dependent SOD's. Its molecular function (Cu/Zn-dependent SOD) could be confirmed in a non-denaturative PAGE assay and assigned to CSD2 by immunodetection of the corresponding antiserum. The CSD2 gene showed the highest expression in rosette leaves under standard 16-h-photoperiod growth conditions and increased upon salicylic acid analogs. It was discussed that CSD2 contributes to the adaptation to long-term changes in photoproduced reactive oxygen species (ROS). It has been demonstrated that a copper-chaperone (AtCCS, At1g12520) is crucial for the activation of all three Cu/Zn-dependent SOD's in Arabdiopsis.
   enzyme: superoxide dismutase (Cu-Zn) [Arabidopsis thaliana], encoded by CSD1 (AT1G08830); evidence: PMID 16126858, 9765550, 1731963, 10550898. Note: The cDNA encoding the copper/zinc-dependent superoxide dismutase (SOD) CSD1 has been isolated from Arabidopsis thaliana. CSD1 belongs to a small gene family in Arabidopsis with at least three copper/zinc-dependent SOD's. Its molecular function (Cu/Zn-dependent SOD) could be confirmed in a non-denaturative PAGE assay and assigned to CSD1 by immunodetection of the corresponding antiserum. The CSD1 gene was expressed in rosette leaves under standard 16-h-photoperiod growth conditions to about 25% compared to CSD2 but increased upon ozone fumigation, UV-B exposure [PMID 9765550] and salicylic acid analogs, indicating that CSD1 could be a general stress-response enzyme. It has been demonstrated that a copper-chaperone (AtCCS, At1g12520) is crucial for the activation of all three Cu/Zn-dependent SOD's in Arabdiopsis (Chu et al. 2005 - 16126858).
   enzyme: superoxide dismutase (Cu-Zn) [Arabidopsis thaliana], encoded by CSD3 (AT5G18100); evidence: PMID 16126858, 9765550. Note: The cDNA encoding the copper/zinc -dependent superoxide dismutase (SOD) CSD3 has been isolated from Arabidopsis thaliana. CSD3 belongs to a small gene family in Arabidopsis with at least three copper/zinc-dependent SOD's. The CSD3 gene was expressed in rosette leaves under standard 16-h-photoperiod growth conditions but only approximately 5% compared to CSD2. CSD3 was induced by high-light pulse, ozone fumigation and UV-B irradiation, indicating the role of this peroxisomal SOD to detoxify reactive oxygen species (ROS) that may be generated in this compartment. It has been demonstrated that a copper-chaperone (AtCCS, At1g12520) is crucial for the activation of all three Cu/Zn-dependent SOD's in Arabdiopsis.
   enzyme: superoxide dismutase (Fe) [Arabidopsis thaliana], encoded by FSD1 (AT4G25100); evidence: PMID 9765550, 2263641. Note: The cDNA encoding the iron-dependent superoxide dismutase (SOD) FSD1 has been isolated from Arabidopsis thaliana. FSD1 belongs to a small gene family in Arabidopsis with at least three iron-dependent SOD's. Its molecular function could be confirmed by functional complementation of a mutant E. coli. The FSD1 gene was the only SOD that was expressed due to diurnal oscillation and appears to be under circadian control accumulating in rosette leaves under standard 16-h-photoperiod growth conditions. It was discussed that FSD1 among other plastitic SOD's provides adaptation towards a number of different oxidative stresses and responds to diurnal-light-mediated reactive oxygen species (ROS) fluctuations.
   enzyme: superoxide dismutase (Mn) [Arabidopsis thaliana], encoded by MSD1 (AT3G10920); evidence: PMID 9765550. Note: The cDNA encoding the mangan-dependent superoxide dismutase (SOD) MSD1 has been isolated from Arabidopsis thaliana. MSD1 belongs to a small gene family in Arabidopsis with at least seven SOD's. Its molecular function (Mn-dependent SOD) could be confirmed in a non-denaturative PAGE assay and assigned to MSD1 by immunodetection of the corresponding antiserum. The MSD1 gene was expressed in rosette leaves under standard 16-h-photoperiod growth conditions but was otherwise unresponsive to all environmental stimuli tested.
2. 2 hydrogen peroxide => 2 H2O + dioxygen (EC 1.11.1.21, 1.11.1.6; CATAL-RXN)
   enzyme: catalase [Arabidopsis thaliana], encoded by AT1G20630; evidence: PMID 8819328, 9214587. Note: The cDNA encoding one isoform of the iron-porphyrin protein that catalyzes the dismutation of H2O2 to water and oxygen, i.e. catalase (CAT1) has been isolated from Arabidopsis thaliana. CAT1 belongs to a small gene family in Arabidopsis with at least three members. So far six isoenzymes have been identified in Arabidopsis but the question whether the functional protein (a tetramer) exists as homo- or heterotetramer of the corresponding subunits remains to be investigated. The molecular function (catalase) could be confirmed in a non-denaturative PAGE assay but the lack of antibodies did not allow the association of a particular catalase isoform. The CAT1 gene is light induced and was most abundantly expressed in bolts but appears in all other organs as well. However, in contrast to the other two CAT's (CAT2 and CAT3) its expression is not under circadian control. Taken together the functional role of CAT1 remains uncertain and requires further research.
   enzyme: catalase [Arabidopsis thaliana], encoded by AT4G35090; evidence: PMID 16669103, 8819328, 12232134, 9214587. Note: The cDNA encoding one isoform of the iron-porphyrin protein that catalyzes the dismutation of H2O2 to water and oxygen, i.e. catalase (CAT2) has been isolated from Arabidopsis thaliana. CAT2 belongs to a small gene family in Arabidopsis with at least three members. So far six isoenzymes have been found in Arabidopsis but the question whether the functional protein (a tetramer) exists as homo- or heterotetramer of the corresponding subunits remains to be investigated. The molecular function (catalase) could be confirmed in a non-denaturative PAGE assay but the lack of antibodies did not allow the association of a particular catalase isoform. The CAT2 gene is light induced and was most abundantly expressed in leaves but appears with varying expression levels in all other organs as well. CAT2 expression is under circadian control but exhibits a different circadian rhythm than CAT3 (morning abundance vs evening abundance). Taken together, CAT2 appears to have a photorespiratory role in Arabidopsis.
   enzyme: catalase [Arabidopsis thaliana], gene not recorded; evidence: PMID 8668130, 8819328, 9214587. Note: The cDNA encoding one isoform of the iron-porphyrin protein that catalyzes the dismutation of H2O2 to water and oxygen, i.e. catalase (CAT3) has been isolated from Arabidopsis thaliana. CAT3 belongs to a small gene family in Arabidopsis with at least three members. So far six isoenzymes have been found in Arabidopsis but the question whether the functional protein (a tetramer) exists as homo- or heterotetramer of the corresponding subunits remains to be investigated. The molecular function (catalase) could be confirmed in a non-denaturative PAGE assay but the lack of antibodies did not allow the association of a particular catalase isoform. The CAT3 gene is the most abundant expressed catalase gene in Arabidopsis. It is negatively light-responsive and was shows its highest expression in leaves but appears with varying expression levels in all other organs as well. CAT3 expression is under circadian control but exhibits a different circadian rhythm than CAT2 (evening abundance vs morning abundance). Taken together, CAT2 has been discussed to encode a catalase required for scavenging H2O2 at night.

Genes (9): FSD3, FSD2, CSD2, CSD1, CSD3, FSD1, MSD1, AT1G20630, AT4G35090
